Long Non-Coding RNA TMPO-AS1 Promotes GLUT1-Mediated Glycolysis and Paclitaxel Resistance in Endometrial Cancer Cells by Interacting With miR-140 and miR-143
Long Non-Coding RNA TMPO-AS1 Promotes GLUT1-Mediated Glycolysis and Paclitaxel Resistance in Endometrial Cancer Cells by Interacting With miR-140 and miR-143. Peixin Dong, et al. Front Oncol. 2022;12:912935. PMC9195630, F10

Graphical Abstract showing that the LncRNA TMPO-AS1 Regulates Glycolysis and Paclitaxel Resistance in EC Cells by Affecting the MiR-140/MiR-143-GLUT1 Pathway.

Possible Homo sapiens genes, matched automatically to the figure's text: HK2, TMPO-AS1, MMP14, MMP1
